Pentachlorophenol Family degradation pathway (EAWAG Biocatalysis/Biodegradation Database)

Pentachlorophenol Family Pathway Map
Pentachlorophenol (PCP) is a chlorinated insecticide and fungicide. It is used primarily to protect timber from fungal rot and wood boring insects. PCP is significantly toxic to mammals, plants, and many microorganisms. Despite this, bacteria have been identified that are resistant to relatively high PCP concentrations and can metabolize it to carbon dioxide and chloride. Bacteria have been used successfully in PCP bioremediation.
The Japanese Database for Environmental Fate of Chemicals has information on the rates and pathways of Biodegradation of Chlorophenols and Chlorobenzenes in Sediments. For a comprehensive treatment of microbial PCP metabolism, see K.A. McAllister, H. Lee & J.T. Trevors (1996) Biodegradation 7:1-40.
2,6-Dichlorohydroquinone 1,2-dioxygenase is an enzyme that catalyzes the oxidative cleavage of 2,6-dichlorohydroquinone. The site of cleavage was shown to occur between the 1 and 2 positions by Xun et al. (1999).
Organisms known to start this pathway: Burkholderia cepacia AC1100; Flavobacterium sp. ATCC 39723.

Reactions in order from the starting compound:
1. Pentachlorophenol (Oc1c(Cl)c(Cl)c(Cl)c(Cl)c1Cl) + 2NADPH + O2 => 2,3,5,6-Tetrachlorohydroquinone (TeCH) (Oc1c(Cl)c(Cl)c(O)c(Cl)c1Cl) + 2NADP+ + Cl- + OH-; catalysed by pentachlorophenol 4-monooxygenase (EC 1.14.13.50); rule bt0359: 4-Halophenol derivative to Hydroquinone derivative; reference: Orser CS, Lange CC, Xun L, Zahrt TC, Schneider BJ. J Bacteriol (1993) 175(2): 411-6.
2. 2,6-Dichlorophenol (2,6-DCP) + NADH + H+ + O2 => 2,6-Dichlorohydroquinone (DiCH) (Oc1cc(Cl)c(O)c(Cl)c1) + NAD+ + H2O; catalysed by chlorophenol 4-monooxygenase (EC 1.14.13.-); rule bt0064: 1-Hydroxy-4-unsubstituted benzenoid to 1,4-Dihydroxybenzenoid derivative; reference: Tomasi I, Artaud I, Bertheau Y, Mansuy D. J Bacteriol (1995) 177(2): 307-11.
3. 2,4,6-Trichlorophenol (2,4,6-TCP) (Oc1c(Cl)cc(Cl)cc1Cl) + 2NADH + O2 => 2,6-Dichlorohydroquinone (DiCH) (Oc1cc(Cl)c(O)c(Cl)c1) + 2NAD+ + Cl- + OH-; catalysed by chlorophenol 4-monooxygenase (EC 1.14.13.-); rule bt0359: 4-Halophenol derivative to Hydroquinone derivative; reference: Tomasi I, Artaud I, Bertheau Y, Mansuy D. J Bacteriol (1995) 177(2): 307-11.
4. 2,3,5,6-Tetrachlorohydroquinone (TeCH) (Oc1c(Cl)c(Cl)c(O)c(Cl)c1Cl) + 2GSH => 2,3,6-Trichlorohydroquinone (TrCH) (Oc1cc(Cl)c(O)c(Cl)c1Cl) + GSSG + HCl; catalysed by tetrachlorohydroquinone reductive dehalogenase (EC 1.8.99.-); rule bt0029: organoHalide to RH; reference: Orser CS, Dutton J, Lange C, Jablonski P, Xun L, Hargis M. J Bacteriol (1993) 175(9): 2640-4.
5. 2,6-Dichlorohydroquinone (DiCH) (Oc1cc(Cl)c(O)c(Cl)c1) + O2 + H2O => 2-Chloromaleylacetate ([O-]C(=O)CC(=O)\C=C(\Cl)C([O-])=O) + H+ + 2H+ + Cl-; catalysed by 2,6-dichloro-p-hydroquinone 1,2-dioxygenase (EC 1.13.11.-); via [(2E,4E)-1,5-Dichloro-3-hydroxy-muconic semialdehyde]; rule bt0069: 1,4-Dihydroxy-2-halobenzenoid to 2-Halomaleylacetate; reference: Xun L, Bohuslavek J, Cai M. Biochem Biophys Res Commun (1999) 266(2): 322-5.
6. 2,3,6-Trichlorohydroquinone (TrCH) (Oc1cc(Cl)c(O)c(Cl)c1Cl) + 2GSH => 2,6-Dichlorohydroquinone (DiCH) (Oc1cc(Cl)c(O)c(Cl)c1) + GSSG + HCl; catalysed by tetrachlorohydroquinone reductive dehalogenase (EC 1.8.99.-); rule bt0029: organoHalide to RH; reference: Orser CS, Dutton J, Lange C, Jablonski P, Xun L, Hargis M. J Bacteriol (1993) 175(9): 2640-4.
7. 2-Chloromaleylacetate ([O-]C(=O)CC(=O)\C=C(\Cl)C([O-])=O) + NADH => Maleylacetate ([O-]C(=O)CC(=O)\C=C/C([O-])=O) + NAD+ + Cl-; catalysed by maleylacetate reductase (EC 1.3.1.32); rule bt0029: organoHalide to RH; reference: Vollmer MD, Stadler-Fritzsche K, Schlomann M. Arch Microbiol (1993) 159(2): 182-8.
8. Maleylacetate ([O-]C(=O)CC(=O)\C=C/C([O-])=O) + NAD(P)H + H+ => 3-Oxoadipate ([O-]C(=O)CCC(=O)CC([O-])=O) + NAD(P)+; catalysed by maleylacetate reductase (EC 1.3.1.32); rule bt0149: Maleylacetate derivative to 3-Oxoadipate derivative; reference: Kaschabek SR, Reineke W. J Bacteriol (1995) 177(2): 320-5.
Shares reactions with the pathways: 2,4,5-Trichlorophenoxyacetic Acid; 2,4-Dichlorophenoxyacetic Acid; Bromoxynil (an/aerobic); Chlorobenzene; Nitrophenol Family (an/aerobic).

Text map:
                                Pentachlorophenol
                                      (PCP)
                          Burkholderia cepacia AC1100
                         Flavobacterium sp. ATCC 39723
                                        |
                                        | pentachlorophenol
                                        | 4-monooxygenase
                                        |
                                        v
                         2,3,5,6-Tetrachlorohydroquinone
                                     (TeCH)
                                        |
                                        | tetrachloro-p-hydroquinone
                                        | reductive dehalogenase
                                        |
                                        v
                           2,3,6-Trichlorohydroquinone
                                     (TrCH)
                                        |
                                        | tetrachloro-p-hydroquinone
                                        | reductive dehalogenase
                                        |
           2,6-Dichlorophenol           |           2,4,6-Trichlorophenol
               (2,6-DCP)      \         |         /      (2,4,6-TCP)
                               \        |        /
                                \       |       /
    chlorophenol 4-monooxygenase \      |      / chlorophenol 4-monooxygenase
                                  \     |     /
                                   \    |    /
                                    \   |   /
                                     \  |  /
                                      \ | /
                                        v
                             2,6-Dichlorohydroquinone
                                     (DiCH)
                                        |
                                        |
                                        | 2,6-DiCH dioxygenase
                                        |
                                        |
                                        v
                             [(2E,4E)-1,5-Dichloro-3-
                           hydroxymuconic semialdehyde]
                                        |
                                        |
                                        | spontaneous hydrolysis
                                        |
                                        |
                                        v
                              2-Chloromaleylacetate
                                        |
                                        |
                                        | maleylacetate
                                        | reductase
                                        |
       From the                         v
       Bromoxynil Pathway  -----> Maleylacetate
                                        |
                                        |
                                        | maleylacetate
                                        | reductase
                                        |
                                        v
                                  3-Oxoadipate
                                        |
                                        |
                                        |
                                        |
                                        v
                                   Intermediary
                                    Metabolism
                                      (KEGG)